Organism: Homo sapiens

Regulation collected from pathway and interaction resources:
- Binding partners, no direction known: HSPB1 [HINT, Lit-BM-17; PMID 25277244, 32368190]

Intercellular roles and location: ecm, intracellular, receptor

Target: NEK10
Identifier: Q6ZWH5
Protein name: Serine/threonine-protein kinase Nek10